parapinopsinb (ZFIN:ZDB-GENE-030616-134)
GO-CAM causal activity model. Organism: Danio rerio.

Annotated activities:
- parapinopsinb acts causally upstream of or within absorption of visible light [direct assay: PMID 26370232]